EC 2.3.1.283: 2'-acyl-2-O-sulfo-trehalose (hydroxy)phthioceranyltransferase (BRENDA)
Synonyms: papA1, Rv3824c, SL659 acyltransferase PapA1
MetaCyc pathways: mycobacterial sulfolipid biosynthesis

Protein:
- Mycobacterium tuberculosis [Tahir 2012]
- papA1 (P9WIK9); Mycobacterium tuberculosis, Mycobacterium tuberculosis H37Rv [Bhatt 2007, Kumar 2007]

Natural substrates and products:
- a (hydroxy)phthioceranyl-[(hydroxy)phthioceranic acid synthase] + 2'-palmitoyl/stearoyl-2-O-sulfo-alpha,alpha-trehalose -> a 3'-(hydroxy)phthioceranyl-2'-palmitoyl/stearoyl-2-O-sulfo-alpha,alpha-trehalose + holo-[(hydroxy)phthioceranic acid synthase]; Mycobacterium tuberculosis, Mycobacterium tuberculosis H37Rv [Kumar 2007]

Function:
- physiological function (acyltransferases PapA2 and PapA1 are responsible for the sequential acylation of trehalose-2-sulfate to form diacylated intermediate sulfolipid SL1278 and are essential for sulfolipid-1 biosynthesis. In vitro, recombinant PapA2 converts of trehalose-2-sulfate to 2'-palmitoyl of trehalose-2-sulfate , and PapA1 further elaborates this SL-sulfolipid-1 intermediate to an analog of SL1278. PapA2 and PapA1 play an essential role in sulfolipid-1 biosynthesis . The loss of sulfolipid-1 (and SL1278) in Papa1 and Papa2 deletion mutants does not appear to affect bacterial replication or trafficking); Mycobacterium tuberculosis [Kumar 2007]
- physiological function (deletion of the H37Rv PapA1 gene results in loss of sulfolipid-I); Mycobacterium tuberculosis [Bhatt 2007]

Crystal structure:
- homology modeling of protein and comparison of different homology modeling programs; Mycobacterium tuberculosis [Tahir 2012]

Names used:
- Rv3824c; Mycobacterium tuberculosis [Bhatt 2007]
- SL659 acyltransferase PapA1; Mycobacterium tuberculosis [Bhatt 2007]

References:
[Tahir 2012] Tahir, R.; Sehgal, S.; Ijaz, A. In silico comparative modeling of PapA1 and PapA2 proteins involved in Mycobacterium tuberculosis sulfolipid-1 biosynthesis pathway (2012), Int. J. Bioautomation, 16, 155-164 .
[Bhatt 2007] Bhatt, K.; Gurcha, S.S.; Bhatt, A.; Besra, G.S.; Jacobs, W.R. Two polyketide-synthase-associated acyltransferases are required for sulfolipid biosynthesis in Mycobacterium tuberculosis (2007), Microbiology, 153, 513-520 .
[Kumar 2007] Kumar, P.; Schelle, M.W.; Jain, M.; Lin, F.L.; Petzold, C.J.; Leavell, M.D.; Leary, J.A.; Cox, J.S.; Bertozzi, C.R. PapA1 and PapA2 are acyltransferases essential for the biosynthesis of the Mycobacterium tuberculosis virulence factor sulfolipid-1 (2007), Proc. Natl. Acad. Sci. USA, 104, 11221-11226 .